A KEGG ortholog group

Functional classification
* KEGG Orthology (KO) > Brite Hierarchies > Protein families: genetic information processing > Chromosome and associated proteins
* Enzymes > 2. Transferases > 2.3  Acyltransferases > 2.3.1  Transferring groups other than aminoacyl groups > 2.3.1.257  N-terminal L-serine Nalpha-acetyltransferase NatD
* Chromosome and associated proteins > Eukaryotic type > Histone modification proteins > HATs (histone acetyltransferases)

The ortholog described above: N-alpha-acetyltransferase 40
KEGG ortholog K20794
Symbol: NAA40, NAT4
EC: 2.3.1.257

Genes in model organisms
* Homo sapiens (human): NAA40
* Mus musculus (house mouse): Naa40
* Drosophila melanogaster (fruit fly): Naa40
* Caenorhabditis elegans (nematode): Y38A10A.7
* Saccharomyces cerevisiae (budding yeast): NAT4
* Arabidopsis thaliana (thale cress): AT1G18335
* Rattus norvegicus (rat): Naa40
* Danio rerio (zebrafish): naa40
* Schizosaccharomyces pombe (fission yeast): naa40
* Oryza sativa japonica (Japanese rice): 4330878, 4338664

Cross-references
* COG: COG0456

References
* Hole K et al. The human N-alpha-acetyltransferase 40 (hNaa40p/hNatD) is conserved from yeast and N-terminally acetylates histones H2A and H4. PLoS One 6:e24713 (2011) doi:10.1371/journal.pone.0024713
